Reaction: ATP + 4-Aminobenzoate + 2-Amino-4-hydroxy-6-hydroxymethyl-7,8-dihydropteridine <-> Diphosphate + AMP + Dihydropteroate (SABIO-RK)

Arabidopsis thaliana: dihydropteroate synthase (EC 2.7.6.3 2.5.1.15), CytHPPK/DHPS (Q1ENB6). Source: Cytosolic hydroxymethyldihydropterin pyrophosphokinase/dihydropteroate synthase from Arabidopsis thaliana: a specific role in early development and stress response (PMID 17289662).
  - 2-Amino-4-hydroxy-6-hydroxymethyl-7,8-dihydropteridine + 4-Aminobenzoate + ATP => Diphosphate + Dihydropteroate + AMP; rate law Michaelis-Menten; recombinant; pH 8, 30 °C; Km(2-Amino-4-hydroxy-6-hydroxymethyl-7,8-dihydropteridine) 5e-06 M, concentration(4-Aminobenzoate) 3.3e-05 M, concentration(2-Amino-4-hydroxy-6-hydroxymethyl-7,8-dihydropteridine) 0 to 0.0001 M, Vmax 4.722e-07 ± 8.333e-08 mol s^-1 g^-1, concentration(ATP) 0.0002 M
  - 2-Amino-4-hydroxy-6-hydroxymethyl-7,8-dihydropteridine + 4-Aminobenzoate + ATP => Dihydropteroate + Diphosphate + AMP; rate law Michaelis-Menten; recombinant; pH 8, 30 °C; concentration(ATP) 0.0002 M, concentration(4-Aminobenzoate) 0 to 3.3e-05 M, concentration(2-Amino-4-hydroxy-6-hydroxymethyl-7,8-dihydropteridine) 0.0001 M, Km(4-Aminobenzoate) 5e-06 M
  - 2-Amino-4-hydroxy-6-hydroxymethyl-7,8-dihydropteridine + ATP + 4-Aminobenzoate => AMP + Diphosphate + Dihydropteroate; rate law Michaelis-Menten; recombinant; pH 8, 30 °C; concentration(4-Aminobenzoate) 3.3e-05 M, Km(ATP) 3e-05 ± 1e-05 M, concentration(2-Amino-4-hydroxy-6-hydroxymethyl-7,8-dihydropteridine) 0.0001 M, concentration(ATP) 0 to 0.0002 M
  - ATP + 2-Amino-4-hydroxy-6-hydroxymethyl-7,8-dihydropteridine + 4-Aminobenzoate => Diphosphate + Dihydropteroate + AMP; inhibited by Sulfanilamide
Pisum sativum: dihydropteroate synthase (EC 2.7.6.3 2.5.1.15), MitHPPK/DHPS (O04862). Source: Folate synthesis in higher-plant mitochondria: coupling between the dihydropterin pyrophosphokinase and the dihydropteroate synthase activities (PMID 11931659).
  - 4-Aminobenzoate + 2-Amino-4-hydroxy-6-hydroxymethyl-7,8-dihydropteridine + ATP => Diphosphate + AMP + Dihydropteroate; tissue leaf; rate law Michaelis-Menten; pH 8, 30 °C; Km(2-Amino-4-hydroxy-6-hydroxymethyl-7,8-dihydropteridine) 1e-06 ± 5e-07 M, Vmax 6.944e-07 ± 1.389e-07 mol s^-1 g^-1, concentration(ATP) 0.0002 M, concentration(2-Amino-4-hydroxy-6-hydroxymethyl-7,8-dihydropteridine) 0 to 0.0001 M, concentration(4-Aminobenzoate) 3.3e-05 M
  - ATP + 2-Amino-4-hydroxy-6-hydroxymethyl-7,8-dihydropteridine + 4-Aminobenzoate => AMP + Diphosphate + Dihydropteroate; tissue leaf; rate law Michaelis-Menten; pH 8, 30 °C; Km(ATP) 7e-05 ± 1.5e-05 M, concentration(4-Aminobenzoate) 3.3e-05 M, concentration(2-Amino-4-hydroxy-6-hydroxymethyl-7,8-dihydropteridine) 0.0001 M, Vmax 6.944e-07 ± 1.389e-07 mol s^-1 g^-1, concentration(ATP) 0 to 0.0002 M
  - 4-Aminobenzoate + ATP + 2-Amino-4-hydroxy-6-hydroxymethyl-7,8-dihydropteridine => AMP + Dihydropteroate + Diphosphate; tissue leaf; rate law Michaelis-Menten; recombinant; pH 8, 30 °C; Km(2-Amino-4-hydroxy-6-hydroxymethyl-7,8-dihydropteridine) 2e-06 ± 1e-06 M, concentration(ATP) 0.0002 M, Vmax 5e-07 ± 1.389e-07 mol s^-1 g^-1, concentration(4-Aminobenzoate) 3.3e-05 M, concentration(2-Amino-4-hydroxy-6-hydroxymethyl-7,8-dihydropteridine) 0 to 0.0001 M
  - 2-Amino-4-hydroxy-6-hydroxymethyl-7,8-dihydropteridine + ATP + 4-Aminobenzoate => Dihydropteroate + AMP + Diphosphate; tissue leaf; rate law Michaelis-Menten; recombinant; pH 8, 30 °C; concentration(ATP) 0 to 0.0002 M, concentration(2-Amino-4-hydroxy-6-hydroxymethyl-7,8-dihydropteridine) 0.0001 M, Vmax 5e-07 ± 1.389e-07 mol s^-1 g^-1, concentration(4-Aminobenzoate) 3.3e-05 M, Km(ATP) 7e-05 ± 1.5e-05 M